Reaction: 2-oxoglutarate (MNXM1368744) + O2 (MNXM735438) + Procollagen L-proline (MNXM738620) = CO2 (MNXM13) + succinate (MNXM25) + Procollagen trans-3-hydroxy-L-proline (MNXM6395)
Mass and charge balanced.
Compounds:
- 2-oxoglutarate (MNXM1368744; chebi:16810), C5H4O5, charge -2, SMILES O=C([O-])CCC(=O)C(=O)[O-]
- O2 (MNXM735438; chebi:15379), O2, charge 0, SMILES O=O
- Procollagen L-proline (MNXM738620; keggC:C01078), C6H8N2O2*2, charge 0, SMILES [*]NC(=O)[C@@H]1CCCN1C([*])=O
- CO2 (MNXM13; chebi:16526), CO2, charge 0, SMILES O=C=O
- succinate (MNXM25; chebi:30031), C4H4O4, charge -2, SMILES O=C([O-])CCC(=O)[O-]
- Procollagen trans-3-hydroxy-L-proline (MNXM6395; keggC:C04397), C6H8N2O3*2, charge 0, SMILES [*]NC(=O)[C@@H]1[C@@H](O)CCN1C([*])=O

The same reaction in each source database:
- KEGG: Procollagen L-proline + 2-Oxoglutarate + Oxygen <=> Procollagen trans-3-hydroxy-L-proline + Succinate + CO2

Names: procollagen-L-proline,2-oxoglutarate:oxygen oxidoreductase (3-hydroxylating); procollagen-proline 3-dioxygenase
EC numbers: 1.14.11.7 (procollagen-proline 3-dioxygenase)
Source identifiers: KEGG R03218
MetaNetX MNXR148055
